L-Gulose 1-phosphate (cpd14653) in ModelSEED biochemistry

formula C6H11O9P, charge -2, mass 259.0; SMILES O=P([O-])([O-])O[C@H]1O[C@@H](CO)[C@@H](O)[C@H](O)[C@@H]1O; InChIKey HXXFSFRBOHSIMQ-BYIBVSMXSA-L

Synonyms: L-gulose-1-P; beta-L-gulose 1-phosphate

KEGG C15924; MetaCyc CPD4FS-5

Formed in:
- Phosphate + GDP-L-gulose <=> GDP + H+ + L-Gulose 1-phosphate (rxn26774)
Consumed in:
- H2O + L-Gulose 1-phosphate => Phosphate + L-Gulose (rxn26775)